Protoporphyrin-IX biosynthesis in Methanocorpusculum labreanum (strain ATCC 43576 / DSM 4855 / Z)

Class: Porphyrin-containing compound metabolism

Sub-pathway: 5-aminolevulinate from L-glutamyl-tRNA(Glu)
Step 1 of 2: Glutamyl-tRNA reductase, gene hemA (Mlab_0523), UniProt A2SQU1, EC 1.2.1.70
  (S)-4-amino-5-oxopentanoate + tRNA(Glu) + NADP(+) = L-glutamyl-tRNA(Glu) + NADPH + H(+) [RHEA:12344]
  Evidence for the pathway: by sequence model
Step 2 of 2: Glutamate-1-semialdehyde 2,1-aminomutase, gene hemL (Mlab_0525), UniProt A2SQU3, EC 5.4.3.8
  (S)-4-amino-5-oxopentanoate = 5-aminolevulinate [RHEA:14265]
  Cofactors: pyridoxal 5'-phosphate
  Location: Cytoplasm
  Evidence for the pathway: by sequence model
